Acetylcholine
Cavia porcellus, Comparative Toxicogenomics Database, MeSH D000109

Acetylcholine results in increased phosphorylation of protein:
- MYL9 (PMID 16360146)

Interactions in context:
- CHRM1 protein affects the susceptibility to Acetylcholine (PMID 18367213)
- CHRM3 protein affects the susceptibility to Acetylcholine (PMID 18367213)
- Capsaicin inhibits the reaction [Acetylcholine results in increased phosphorylation of MYL9 protein] (PMID 16360146)

Effects on cell and tissue processes:
- Acetylcholine results in increased positive regulation of smooth muscle contraction, in Trachea, Muscle, Smooth (PMID 19363516)
- Drugs, Chinese Herbal inhibits the reaction [Acetylcholine results in increased positive regulation of smooth muscle contraction], in Trachea, Muscle, Smooth (PMID 19363516)
- Propranolol inhibits the reaction [Synephrine inhibits the reaction [Acetylcholine results in increased positive regulation of smooth muscle contraction]], in Trachea, Muscle, Smooth (PMID 19363516)
- Synephrine inhibits the reaction [Acetylcholine results in increased positive regulation of smooth muscle contraction], in Trachea, Muscle, Smooth (PMID 19363516)
- A 68930 inhibits the reaction [Acetylcholine results in increased smooth muscle contraction], in Trachea (PMID 24004608)
- Acetylcholine results in increased smooth muscle contraction, in Trachea (PMID 24004608)
- adenosine-3',5'-cyclic phosphorothioate inhibits the reaction [A 68930 inhibits the reaction [Acetylcholine results in increased smooth muscle contraction]], in Trachea (PMID 24004608)
- 1,2-Dihydroxybenzene-3,5-Disulfonic Acid Disodium Salt inhibits the reaction [Homocysteine inhibits the reaction [Acetylcholine inhibits the reaction [Phenylephrine results in increased vasoconstriction]]], in Pulmonary Artery (PMID 16621637)
- Acetylcholine inhibits the reaction [Phenylephrine results in increased vasoconstriction], in Pulmonary Artery (PMID 16621637)
- Homocysteine inhibits the reaction [Acetylcholine inhibits the reaction [Phenylephrine results in increased vasoconstriction]], in Pulmonary Artery (PMID 16621637)
- N-(oxo-5,6-dihydrophenanthridin-2-yl)-N,N-dimethylacetamide hydrochloride inhibits the reaction [Homocysteine inhibits the reaction [Acetylcholine inhibits the reaction [Phenylephrine results in increased vasoconstriction]]], in Pulmonary Artery (PMID 16621637)
